Perflunafene (INN)
KEGG drug D08338
Also called: Acri-deca (TN)

Properties:
  Formula: C10F18
  Exact mass: 461.9713
  Mol weight: 462.08

Efficacy:
  Diagnostic

Cross-references:
  CAS: 306-94-5
  PubChem: 96025025
  LigandBox: D08338
  NIKKAJI: J60.089J
